Pathway: CDP-diacylglycerol biosynthesis
Organism: Aliivibrio fischeri (strain MJ11) (Vibrio fischeri)

Class: Phospholipid metabolism

Sub-pathway: CDP-diacylglycerol from sn-glycerol 3-phosphate
Step 1 of 3: Glycerol-3-phosphate acyltransferase, gene plsB (VFMJ11_2567), UniProt B5FCB3, EC 2.3.1.15
  sn-glycerol 3-phosphate + an acyl-CoA = a 1-acyl-sn-glycero-3-phosphate + CoA [RHEA:15325]
  Location: Cell inner membrane; Peripheral membrane protein; Cytoplasmic side
  Evidence for the pathway: by sequence model
